A KEGG ortholog group

Functional classification:
KEGG Orthology (KO) > Brite Hierarchies > Protein families: metabolism > Protein phosphatases and associated proteins
Protein phosphatases and associated proteins > Protein serine/threonine phosphatases > Phosphoprotein phosphatases (PPPs) > Protein phosphatase-1 > PP1-interacting proteins (PIPs)

This ortholog is protein phosphatase 1 regulatory subunit 32.
KEGG ortholog K17571
Symbol: PPP1R32

Genes in model organisms:
Homo sapiens (human): SAXO4
Mus musculus (house mouse): Saxo4
Rattus norvegicus (rat): Saxo4
Danio rerio (zebrafish): saxo4

References:
Hendrickx A et al. Docking motif-guided mapping of the interactome of protein phosphatase-1. Chem Biol 16:365-71 (2009) PMID:19389623
